Pathway: tetrahydrofolate interconversion
Organism: Escherichia coli O139:H28 (strain E24377A / ETEC)

Class: One-carbon metabolism

Member: Bifunctional protein FolD, gene folD (EcE24377A_0570), UniProt A7ZIT8, EC 1.5.1.5, 3.5.4.9
  (6R)-5,10-methylene-5,6,7,8-tetrahydrofolate + NADP(+) = (6R)-5,10-methenyltetrahydrofolate + NADPH [RHEA:22812]
  (6R)-5,10-methenyltetrahydrofolate + H2O = (6R)-10-formyltetrahydrofolate + H(+) [RHEA:23700]
  Evidence for the pathway: by sequence model
Member: Serine hydroxymethyltransferase, gene glyA (EcE24377A_2836), UniProt A7ZPZ4, EC 2.1.2.1
  (6R)-5,10-methylene-5,6,7,8-tetrahydrofolate + glycine + H2O = (6S)-5,6,7,8-tetrahydrofolate + L-serine [RHEA:15481]
  Cofactors: pyridoxal 5'-phosphate
  Location: Cytoplasm
  Evidence for the pathway: by sequence model
